Organism: Homo sapiens

Regulation collected from pathway and interaction resources:
- AHSP (Alpha-hemoglobin-stabilizing protein) activates [this gene product] [DIP, HINT, HPRD, IntAct, SIGNOR, SPIKE, Wang; PMID 25156257, 12192002, 15550245, 15931225, 19706593, 18179859, 17145710]
- HP (Haptoglobin) inhibits [this gene product] [HINT, SIGNOR; PMID 25410714, 25497229, 9315856]
- ARSA (Arylsulfatase A) activates [this gene product] [SIGNOR; PMID 237937]
- CPM (Carboxypeptidase M) inhibits [this gene product] [HPRD, SIGNOR; PMID 8635221]
- CPN1 (Carboxypeptidase N catalytic chain) inhibits [this gene product] [SIGNOR; PMID 8635221]
- HMOX1 (Heme oxygenase 1) inhibits [this gene product] [SIGNOR; PMID 10490932]
- HMOX2 (Heme oxygenase 2) inhibits [this gene product] [SIGNOR; PMID 10490932]
- Signalling regulators without a cited paper, each activates [this gene product]: EIF1, EIF1AX, EIF2S2, EIF5, EIF5B, EIF6, GATA1, RPS6KB1 [Wang]
- GATA1 (Erythroid transcription factor) induces transcription of [this gene product] [ARACNe-GTEx, ExTRI, NTNU.Curated, TRRUST, DoRothEA confidence D; PMID 12609092, 15215894, 17196618, 18655188, 1990287, 20564185, 21220744, 2233727, 8502237]
- TFCP2 (Alpha-globin transcription factor CP2) induces transcription of [this gene product] [ExTRI, NTNU.Curated; PMID 10491335, 18629613, 20421208, 2233727, 8157699, 9753426]
- MYC (Myc proto-oncogene protein) induces transcription of [this gene product] [DoRothEA-A, ExTRI, HTRI, HTRIdb, RegNetwork, TRED, DoRothEA confidence A; PMID 12695333, 2463629]
- NFE2 (Transcription factor NF-E2 45 kDa subunit) induces transcription of [this gene product] [ExTRI, NTNU.Curated; PMID 12920035, 17196618]
- ATRX (Chromatin remodeler ATRX) represses transcription of [this gene product] [ExTRI, TRRUST; PMID 7697714]
- BACH1 (Transcription regulator protein BACH1) induces transcription of [this gene product] [ExTRI, NTNU.Curated; PMID 15464985]
- EPAS1 (Endothelial PAS domain-containing protein 1) induces transcription of [this gene product] [SIGNOR; PMID 20534544]
- ESR1 (Estrogen receptor) regulates transcription of [this gene product] [HTRIdb; PMID 18414489]
- ETV6 (Transcription factor ETV6) induces transcription of [this gene product] [SIGNOR; PMID 15958056]
- FGF2 (Fibroblast growth factor 2) represses transcription of [this gene product] [SIGNOR; PMID 8142649]
- GATA2 (Endothelial transcription factor GATA-2) induces transcription of [this gene product] [ExTRI, NTNU.Curated; PMID 16151640]
- HOXB6 (Homeobox protein Hox-B6) represses transcription of [this gene product] [SIGNOR; PMID 15269212]
- KLF4 (Krueppel-like factor 4) induces transcription of [this gene product] [TRRUST; PMID 20331458]
- STAT5A (Signal transducer and activator of transcription 5A) induces transcription of [this gene product] [SIGNOR; PMID 9168989]
- Transcription factors without a cited paper, each regulates transcription of [this gene product]: E2F1 [PAZAR, RegNetwork, TRED, DoRothEA confidence A]
- Binding partners, no direction known: ATP6AP1 [HPRD, SPIKE; PMID 16169070]; [this gene product] [HINT, HPRD; PMID 10390349, 10512707, 10698631, 10794410, 10930827, 10930828, 11316875, 11724557, 11914488, 12077435, 12659864, 12773618, 1390648, 1453464, 14705937, 1512262, 15236579, 15341482, 15449937, 15495251, 1567857, 15751957, 15835899, 15858266, 15931225, 15938624, 1618774, 16403522, 16765986, 17990881, 1896430, 19365817, 19706593, 20230836, 21123872, 21193395, 2370669, 2383372, 23901897, 24425866, 24635037, 25084376, 25287606, 25974708, 26582149, 26671256, 27083048, 27378309, 2738915, 27529207, 28337324, 28665412, 28858508, 28931607, 29109153, 29127281, 29246762, 29634905, 29655608, 30289405, 30289410, 30833564, 31840728, 32071219, 32679799, 33049600, 33205981, 33219275, 33356244, 33661300, 33723266, 34907237, 35357971, 35625623, 36296435, 36522503, 36693107, 36960712, 37006610, 37406385, 4008491, 6644819, 6726807, 7723849, 7929044, 8377203, 8448109, 8639491, 8639677, 8642597, 8647854, 881729, 9223274, 9325099, 9521756, 9649306, 9665850, 9830011, 9843411, 9876125, 9894000]; HBB [BioGRID, HINT, HPRD, HuRI, IntAct, Lit-BM-17, SPIKE; PMID 6644819, 10390349, 10512707, 10698631, 10794410, 10930827, 10930828, 11316875, 11724557, 11914488, 12077435, 12122004, 12454461, 12454462, 12659864, 12773618, 1390648, 1453464, 14705937, 1512262, 15236579, 15341482, 15495251, 1552945, 1567857, 15751957, 15835899, 15858266, 15938624, 1618774, 16403522, 16765986, 17060917, 17990881, 18630930, 1896430, 19365817, 20230836, 21123872, 21193395, 21636902, 21863786, 21917915, 2370669, 2383372, 23901897, 24149619, 24425866, 24635037, 24769418, 25061917, 25287606, 25410714, 25497229, 25974708, 26057669, 26582149, 26671256, 27083048, 27085422, 27378309, 2738915, 27529207, 28213526, 28337324, 28665412, 28858508, 28931607, 29109153, 29127281, 29246762, 29634905, 29655608, 29997244, 30289405, 30289410, 30833564, 31840728, 32071219, 32679799, 33049600, 33205981, 33219275, 33356244, 33661300, 33723266, 34907237, 35357971, 35625623, 36296435, 36522503, 36693107, 36960712, 37398436, 37406385, 4008491, 6726807, 7373648, 7723849, 7929044, 8377203, 8448109, 8639491, 8639677, 8642597, 8647854, 8980683, 9032082, 9223274, 9325099, 9441940, 9521756, 9649306, 9761903, 9830011, 9843411, 9876125, 9894000, 16169070, 32296183, 6683087, 16189514]; HBD [HINT, HuRI; PMID 15449937]; HBE1 [HINT, HPRD, HuRI, IntAct; PMID 9665850, 11159543, 32296183]; HBG2 [HINT, HuRI, IntAct, SPIKE; PMID 37006610, 881729, 32296183]; NAP1L1 [HPRD, SPIKE; PMID 16169070]; PTEN [HPRD, SPIKE; PMID 16169070]

Intercellular roles and location: ecm, extracellular, intracellular

Target: HBA1
Identifier: P69905
Protein name: Hemoglobin subunit alpha